Ortholog: acyl homoserine lactone synthase
KEGG ortholog K13062
Symbol: ainS, luxM
EC: 2.3.1.184

## Reactions catalysed
  Acyl-[acyl-carrier protein] + S-Adenosyl-L-methionine <=> Acyl-carrier protein + 5'-Methylthioadenosine + N-Acyl-L-homoserine lactone (R08940)

## Pathways
  Cysteine and methionine metabolism (map00270)
  Metabolic pathways (map01100)
  Quorum sensing (map02024)

## Functional classification
  Enzymes > 2. Transferases > 2.3  Acyltransferases > 2.3.1  Transferring groups other than aminoacyl groups > 2.3.1.184  acyl-homoserine-lactone synthase

## Cross-references
  GO: 0061579

## References
  Hanzelka BL et al. Acylhomoserine lactone synthase activity of the Vibrio fischeri AinS protein. J Bacteriol 181:5766-70 (1999) doi:10.1128/JB.181.18.5766-5770.1999
